Category: stromelysin
Organism: Homo sapiens
Source: OmniPath, functional category of intercellular communication
Parent category: secreted peptidase

Members (2):
MMP10, MMP3